Category: Ascites
Organism: Homo sapiens
Source: Vesiclepedia, tissue

Members (820):
- 2, A1BG, A2M, AARS1, ABCG2, ABHD14B, ACE, ACO1, ACSL4, ACTA2, ACTB, ACTBL2, ACTN1, ACTN4, ACTR2, ACTR3, ADAM10, ADD1, ADD3, ADGRE5, ADH1A, ADH1B, ADSS2, AFDN, AFF4, AHCY, AHNAK, AHSG, AIDA, AK1, AKR1A1, ALB, ALDH1A1, ALDH1A2, ALDH1A3, ALDH3B1, ALDH9A1, ALDOA, ALDOC, ALOX15, ALPL, AMBP, ANO6, ANO9, ANPEP, ANXA1, ANXA11, ANXA13, ANXA2, ANXA2P2
- ANXA3, ANXA4, ANXA5, ANXA6, ANXA7, AOX1, AP2M1, APCS, APEH, APOA1, APOA2, APOB, APOD, APOE, APOF, APOH, APRT, AQP1, ARF1, ARF4, ARF6, ARFGAP3, ARHGDIA, ARHGDIB, ARPC1A, ARPC1B, ARPC2, ARPC3, ARPC4, ARPC5L, ARRDC1, ASS1, ATIC, ATP1A1, ATP1A2, ATP1A3, ATP1B1, ATP1B3, ATP2B1, ATP2B3, ATP2B4, ATP6V1A, ATP6V1B2, ATP8B1, ATP9A, AZGP1, B2M, BAIAP2L1, BASP1, BCL2L14
- BDH2, BLVRA, BLVRB, BSG, BST1, BST2, BTN3A3, C16orf54, C1QB, C1QC, C3, C4A, C4B, C4BPA, C5, C7, C8B, C8G, C9, CA1, CA12, CAB39, CACNA2D1, CALB2, CALM1, CALM2, CALM3, CALML5, CAND1, CAP1, CAPG, CAPN1, CAPN2, CAPN5, CAPNS1, CAPZA1, CAPZA2, CAPZB, CBARP, CBR1, CCNYL1, CCT2, CD109, CD14, CD151, CD24, CD247, CD248, CD276, CD36
- CD38, CD3D, CD3E, CD4, CD44, CD48, CD5, CD55, CD59, CD5L, CD63, CD81, CD82, CD9, CDC42, CDCP1, CDH17, CEACAM1, CEACAM5, CEACAM6, CEMIP2, CFB, CFH, CFL1, CHMP2B, CHMP4B, CHMP6, CHP1, CIB1, CLCA1, CLDN1, CLDN18, CLDN3, CLDN4, CLIC1, CLIC3, CLIC4, CLIC5, CLRN3, CLTC, CLTCL1, CLU, CMBL, CMTM6, CNDP2, CNN2, CNP, CORO1A, CORO1B, CORO1C
- COTL1, CP, CPB2, CPLANE1, CPNE2, CPNE3, CPPED1, CRABP2, CRB2, CRIP1, CRIP2, CRP, CRY1, CSNK1A1, CSRP1, CSTB, CTNNA1, CTNNA3, CTNNB1, CTNND1, CUL3, CXADR, CYBA, CYBB, CYBRD1, CYFIP1, CYFIP2, CYRIB, CYSTM1, DAB2, DAG1, DCD, DDAH2, DDB1, DDT, DDX3X, DEF6, DENND2D, DIP2B, DNAH11, DNAJA1, DNAJC5, DNASE1L1, DOCK11, DOCK2, DOK7, DPP3, DPP4, DPYSL2, DPYSL3
- DSG2, DSP, DSTN, DYNC1H1, EDARADD, EDIL3, EEF1A1, EEF1A1P5, EEF1A2, EEF2, EEIG2, EFR3A, EGFR, EHD1, EHD2, EHD4, EMB, ENG, ENO1, EPB41L2, EPCAM, EPHB4, EPS8, EPS8L1, EPS8L2, EPS8L3, ERBB2, EVI2B, EVPL, EZR, F11R, F13A1, F2, F7, FABP5, FAM83F, FAM91A1, FAP, FAS, FCER1G, FCGR1A, FER1L6, FERMT2, FERMT3, FGA, FGB, FGG, FLG, FLG2, FLNA
- FLNC, FLOT1, FLOT2, FLRT2, FLRT3, FOLR2, FRK, FSCN1, FTH1, FTL, GAPDH, GC, GCN1, GDI1, GDI2, GGCT, GGT5, GIPC1, GLIPR2, GLO1, GMDS, GNA11, GNA13, GNA15, GNAI1, GNAI2, GNAI3, GNAQ, GNAS, GNB1, GNB2, GNB4, GNG12, GNPDA1, GOLGA7, GP2, GPC1, GPC6, GPI, GPRC5A, GPRC5B, GPRC5C, GPX2, GPX4, GRB2, GRM1, GSN, GSR, GSS, GSTM3
- GSTO1, GSTP1, GUCY2C, H4C4, HBA2, HBB, HBD, HBE1, HCK, HEBP1, HEG1, HINT1, HLA-A, HLA-B, HLA-C, HLA-DRA, HLA-DRB1, HLA-DRB3, HLA-DRB4, HLA-DRB5, HLA-E, HLA-H, HNRNPL, HOXA4, HP, HPCA, HPR, HPS3, HPSE, HPX, HRNR, HSP90AA1, HSP90AA2P, HSP90AB1, HSP90B1, HSPA1A, HSPA1B, HSPA2, HSPA4, HSPA8, HSPB1, HSPB8, ICAM1, ICAM3, IDH1, IFITM1, IFITM2, IFNA2, IGHA1, IGHA2
- IGHG2, IGHG3, IGHM, IGKC, IGKV1-5, IGKV4-1, IGLC1, IGLC2, IGLC3, IGLC7, IGLV1-40, IGLV1-44, IGLV2-11, IGLV2-14, IGLV3-21, IGSF8, IL1RAP, IL6ST, ILK, INMT, INSR, IPO5, IQGAP1, ITGA1, ITGA2, ITGA2B, ITGA3, ITGA4, ITGA5, ITGA6, ITGAL, ITGAM, ITGAV, ITGB1, ITGB1BP1, ITGB2, ITGB3, ITGB4, ITGB5, ITGB8, ITIH1, ITIH2, ITIH4, JAK1, JCHAIN, JOSD2, JUP, KCNG2, KCTD12, KIF5B
- KPNB1, KRAS, KRT1, KRT10, KRT13, KRT14, KRT16, KRT2, KRT24, KRT5, KRT6A, KRT6B, KRT6C, KRT75, KRT9, L1CAM, LAMB2, LAP3, LBP, LCK, LCP1, LDHA, LDHAL6A, LDHB, LGALS1, LGALS3, LGALS4, LGALS7B, LIN7C, LLGL2, LNPEP, LRATD2, LRP1, LRRC25, LRRC57, LRRN4, LSR, LTA4H, LUZP6, LXN, LYN, LYZ, MAB21L4, MAPK1, MARCKS, MARCKSL1, MARVELD3, MDH1, MELTF, MFGE8
- MIF, MKRN3, MLANA, MMP14, MPZL1, MRGPRF, MSLN, MSN, MTERF1, MTHFD1, MTPN, MUC1, MUC13, MUC16, MUC17, MVP, MYADM, MYH10, MYH9, MYO10, MYO1A, MYO1B, MYO1C, MYO1D, MYO1E, MYO1F, MYO1G, MYOF, NAA16, NAGK, NAMPT, NAPA, NCAM1, NCKAP1, NCKAP1L, NCSTN, NDRG1, NECTIN2, NHERF1, NIBAN1, NIBAN2, NME1, NME2, NNMT, NPEPPS, NPTN, NRAS, NT5E, ORM1, PACSIN2
- PAFAH1B3, PARK7, PARP1, PARVA, PCBD1, PCBP1, PDCD10, PDCD6, PDCD6IP, PDGFRA, PDGFRB, PDLIM1, PEBP1, PECAM1, PEF1, PFN1, PGD, PGK1, PGLS, PGM1, PGM2, PHGDH, PI4KA, PITPNA, PKM, PKP3, PLAUR, PLCB4, PLCD1, PLG, PLP2, PLS1, PLS3, PLSCR1, PLSCR3, PLXNA1, PLXNA4, PLXNB2, PODXL, POTEE, POTEF, POTEI, POTEJ, POTEKP, POTEM, PPIA, PPP1CC, PPP2R1A, PRDX1, PRDX2
- PRDX5, PRDX6, PRNP, PROCR, PROM1, PROS1, PRSS3, PSMA5, PSMA6, PSMB1, PSMD1, PSMD5, PSME1, PSME2, PTGFRN, PTK7, PTPRA, PTPRC, PTPRCAP, PTPRE, PTPRJ, PYCARD, PZP, QDPR, RAB10, RAB11B, RAB13, RAB14, RAB21, RAB22A, RAB23, RAB25, RAB27A, RAB27B, RAB32, RAB35, RAB5A, RAB5B, RAB5C, RAB7A, RAB8A, RAB8B, RAC1, RAC2, RAE1, RALA, RALB, RAP1A, RAP1B, RAP2B
- RASAL3, RBMXL2, RDX, RECK, RFTN1, RHEB, RHOA, RHOB, RHOC, RHOF, RHOG, RIDA, RNASE2, RNH1, ROR1, RP2, RPS27A, RPS3, RRAS, RRAS2, RSPRY1, RUVBL2, S100A10, S100A11, S100A13, S100A14, S100A16, S100A4, S100A6, S100A8, S100A9, SAA1, SAA2, SAA4, SCARB2, SDCBP, SDCBP2, SDF2L1, SDK1, SELENBP1, SELPLG, SEPTIN2, SEPTIN7, SERPINA1, SERPINA3, SERPINB1, SERPINB10, SERPINB2, SERPINB6, SERPINB9
- SERPING1, SFN, SH3BGRL, SH3BGRL3, SI, SIGLEC9, SLC12A2, SLC12A7, SLC16A1, SLC16A3, SLC1A4, SLC1A5, SLC28A3, SLC2A1, SLC30A1, SLC34A2, SLC39A14, SLC3A2, SLC43A2, SLC44A1, SLC44A2, SLC44A4, SMAD5, SNAP23, SNTB2, SNX33, SOD1, SPN, SRC, ST14, STEAP4, STK10, STOM, STPG4, STX11, STX3, STX4, STXBP1, STXBP2, STXBP3, TACSTD2, TAGLN2, TAOK1, TAOK3, TARS1, TAX1BP3, TENM3, TENM4, TF, TFRC
- TGM1, TGM2, THY1, TJP1, TJP2, TLN1, TLN2, TLR2, TM4SF1, TMBIM1, TNXB, TPBG, TPI1, TPM1, TPM3, TPM4, TSG101, TSN, TSPAN1, TSPAN15, TSPAN8, TTLL3, TUBA1C, TUBA4A, TUBB, TUBB4B, TUFM, TUT4, TXN, TXNDC17, TXNIP, TYK2, TYMP, UBA1, UBB, UBC, UGDH, UGP2, UPK1B, UPK3B, USE1, VAMP3, VAMP5, VAMP8, VASN, VAT1, VCL, VCP, VIL1, VNN1
- VPS25, VPS28, VPS35, VPS45, VSIG4, VTN, WARS1, WASF2, WASHC4, WDR1, XPNPEP2, XPO1, YES1, YWHAB, YWHAE, YWHAG, YWHAH, YWHAQ, YWHAZ, ZNF749